Organism: Homo sapiens
Source: DIANA-TarBase

Experimentally supported targets (77):
ABCA5 AGRN AHCY AKIRIN1 AXIN1 BMF BNIP2 C1RL CACNB2 CGN CNOT2 COBLL1 COG1 COL14A1 COL6A3 DLC1 DOT1L DUSP5 DYNLL2 ECE1 FBXO34 FLVCR1 FURIN FZD4 GIGYF1
GNPTAB GP2 GRB2 HMGXB4 HNRNPU IFT122 JUN KIT LAMP2 LARS1 LHFPL2 MAP3K9 MDN1 MLLT10 NDST1 NSD1 PEG10 PER1 PKDCC POLR2D PPP2R1A PSMG2 RELA RNF141 RUNX1
SCD SERPINA1 SHROOM1 SLC15A4 SNX30 SPEN SREK1IP1 SRSF1 STAT2 STT3A SYAP1 SYT17 SYT7 TBL1X TCTA TNPO2 TPM1 TRIM33 TSN TUBA1C U2AF1 VCL XPC XPO5 YTHDF3
ZFP14 ZNF233

microRNA: hsa-miR-4726-3p
